Sub-genomic flavivirus RNAs (sfRNAs) impair cellular response to viral infection
Functional Interplay between RNA Viruses and Non-Coding RNA in Mammals. Nkerorema Djodji Damas, et al. Noncoding RNA. 2019 Mar;5(1):7. PMC6468702, F3

Sub-genomic flavivirus RNAs (sfRNAs) impair cellular response to viral infection. (A) Biogenesis of sfRNAs. A pseudoknot-stabilized three junction helix is formed in the 3′ UTR of flaviviral genomes. This blocks the 5′ to 3′ processing and nucleolytic activity of the exonuclease XRN1, which triggers accumulation of sfRNAs in the cell. (B) Functions of sfRNAs. The accumulation of sfRNAs impacts several cellular pathways which can favor viral infection: in one mechanism, stalling at the sfRNA pseudoknots sequesters XRN1 away from its usual targets decreasing mRNA decay, including decay of transcripts involved in the antiviral response. This further could contribute to the cytokine storm observed upon infection. In another mechanism a high amount of sfRNAs saturates Dicer and consequently inhibits the RNAi/miRNA pathway. sfRNAs have also been reported to accumulate in stress granules and interact with CAPRIN1, G3BP2, and G3BP1 that are important for translation of ISG mRNAs. Finally, sfRNAs may interfere directly with the PRR mediated IFN-I activation pathway. RIG-I is a central component of PRR signaling and is activated by ubiquitination via TRIM25 upon infection. sfRNAs have been shown to directly bind TRIM25 and by doing so preventing the ubiquitination of RIG-I. This in turn would lead to a dampened IFN response.

Text mining of the figure suggests these Homo sapiens genes: G3BP2, TRIM25, G3BP1, XRN1
